A KEGG BRITE hierarchy (part 8 of 34)

## 1. Oxidoreductase reactions
    1.13.11.73
      R10191 2-Hydroxyethylphosphonate + Oxygen  Methylphosphonate + HCO3-
    1.13.11.74
      R05405 2-Aminophenol + Oxygen  2-Aminomuconate semialdehyde
    1.13.11.75
      R09601 all-trans-8'-Apo-beta-carotenal + Oxygen  Retinal + (2E,4E,6E)-2,6-Dimethylocta-2,4,6-trienedial
    1.13.11.76
      R10521 2-Amino-5-chlorophenol + Oxygen  2-Amino-5-chloromuconate 6-semialdehyde
    1.13.11.77
      R10576 (9Z)-Octadecenoic acid + Oxygen  (8E,10S)-10-Hydroperoxyoctadeca-8-enoate
      R10577 Linoleate + Oxygen  (8E,10S,12Z)-10-Hydroperoxyoctadeca-8,12-dienoate
      R10578 (9Z,12Z,15Z)-Octadecatrienoic acid + Oxygen  (8E,10S,12Z,15Z)-10-Hydroperoxyoctadeca-8,12,15-trienoate
    1.13.11.78
      R10722 (2-Amino-1-hydroxyethyl)phosphonate + Oxygen  Glycine + Orthophosphate
    1.13.11.79
      R09083 Reduced FMN + Oxygen  Dimethylbenzimidazole + D-Erythrose 4-phosphate + H2O
    1.13.11.80
      R06624 3,5-Dihydroxyphenylacetyl-CoA + Oxygen  3,5-Dihydroxyphenylglyoxylate + CoA
    1.13.11.81
      R11037 7,8-Dihydroneopterin + Oxygen  7,8-Dihydroxanthopterin + Formate + Glycolaldehyde
    1.13.11.82
      R11052 all-trans-8'-Apo-beta-carotenal + Oxygen  13-Apo-beta-carotenone + 2,6-Dimethyldeca-2,4,6,8-tetraenedial
    1.13.11.83
      R06758 3-Dimethylallyl-4-hydroxyphenylpyruvate + Oxygen  3-Dimethylallyl-4-hydroxymandelic acid + CO2
    1.13.11.84
      R09603 Zeaxanthin + 2 Oxygen  Crocetin dialdehyde + 2 (3S)-3-Hydroxycyclocitral
      R10843 Zeaxanthin + Oxygen  beta-Citraurin + (3S)-3-Hydroxycyclocitral
      R10844 beta-Citraurin + Oxygen  Crocetin dialdehyde + (3S)-3-Hydroxycyclocitral
    1.13.11.85
      R11999 cis-1,4-Polyisoprene + n Oxygen  n (4Z,8Z)-4,8-Dimethyl-12-oxotrideca-4,8-dienal
    1.13.11.86
      R12147 5-Aminosalicylate + Oxygen  (2Z,4E)-4-Amino-6-oxohepta-2,4-dienedioate
    1.13.11.88
      R12302 Isoeugenol + Oxygen  4-Hydroxy-3-methoxy-benzaldehyde + Acetaldehyde
    1.13.11.89
      R12451 Hydroxymethylphosphonate + Oxygen  Formate + Orthophosphate
    1.13.11.90
      R12614 [(1R)-1-Hydroxy-2-(trimethylamino)ethyl]phosphonate + Oxygen  Betaine + Orthophosphate
    1.13.11.91
      R12662 3-Sulfanylpropanoate + Oxygen  3-Sulfinopropanoate
    1.13.11.92
      R12771 Fatty acid + Oxygen  (2R)-2-Hydroperoxyfatty acid
      R12775 (9Z,12Z,15Z)-Octadecatrienoic acid + Oxygen  2(R)-HPOT
    1.13.11.93
      R13011 2-Oxoadipate + Oxygen  (R)-2-Hydroxyglutarate + CO2
    1.13.11.94
      R13379 4-Vinylguaiacol + Oxygen  4-Hydroxy-3-methoxy-benzaldehyde + Formaldehyde
      R13380 4-Hydroxystyrene + Oxygen  4-Hydroxybenzaldehyde + Formaldehyde
    1.13.11.95
      R13404 L-Cysteine + 2 Oxygen  2-Oxoethane-1-sulfonamide + CO2 + H2O
      R13405 L-Cysteine + Oxygen  (Z)-(2-Aminovinyl)sulfanolate + CO2 + H2O
      R13406 (Z)-(2-Aminovinyl)sulfanolate + Oxygen  (Z)-2-Aminoethene-1-sulfonate
      R13407 (Z)-2-Aminoethene-1-sulfonate + H2O  2-Oxoethane-1-sulfonamide + H2O
    1.13.11.96
      R13604 Questin hydroquinone + Oxygen  Demethylsulochrin
    1.13.11.-
      R03097 Indole-3-acetate + Oxygen  2-Formaminobenzoylacetate
      R04089 2,3-Dihydroxytoluene + Oxygen  2-Hydroxy-6-keto-2,4-heptadienoate
      R04280 3-O-Methylgallate + Oxygen  2-Pyrone-4,6-dicarboxylate + Methanol
      R05248 2,3-Dihydroxy-p-cumate + Oxygen  2-Hydroxy-3-carboxy-6-oxo-7-methylocta-2,4-dienoate
      R05256 1,1-Dichloro-2-(dihydroxy-4'-chlorophenyl)-2-(4'-chlorophenyl)ethylene + Oxygen  6-Oxo-2-hydroxy-7-(4'-chlorophenyl)-3,8,8-trichloroocta-2E,4E,7E-trienoate
      R05257 2,3-Dihydroxy-1,1,1-trichloro-2,2-bis(4'-chlorophenyl)ethane + Oxygen  6-Oxo-2-hydroxy-7-(4'-chlorophenyl)-3,8,8,8-tetrachloroocta-2E,4E-dienoate
      R05278 4-Sulfocatechol + Oxygen  3-Sulfomuconate
      R05407 3,5-Dichlorocatechol + Oxygen  2,4-Dichloro-cis,cis-muconate
      R05408 2,6-Dichlorohydroquinone + Oxygen + H2O  2-Chloromaleylacetate + Hydrochloric acid
      R05409 3,6-Dichlorocatechol + Oxygen  2,5-Dichloro-cis,cis-muconate
      R05410 3,4-Dihydroxyfluorene + Oxygen  2-Hydroxy-4-(1-oxo-1,3-dihydro-2H-inden-2-ylidene)-but-2-enoic acid
      R05411 2,2',3-Trihydroxybiphenyl + Oxygen  2-Hydroxy-6-oxo-6-(2-hydroxyphenyl)-hexa-2,4-dienoate
      R05412 1,2-Dihydroxyfluorene + Oxygen  2-Hydroxy-4-(2-oxo-1,3-dihydro-2H-inden-1-ylidene)but-2-enoic acid
      R05413 2,2',3-Trihydroxydiphenylether + Oxygen  2-Hydroxy-6-oxo-6-(2-hydroxyphenoxy)-hexa-2,4-dienoate
      R05415 2'-Aminobiphenyl-2,3-diol + Oxygen  2-Hydroxy-6-oxo-(2'-aminophenyl)-hexa-2,4-dienoate
      R05416 3-Ethylcatechol + Oxygen  2-Hydroxy-6-oxo-octa-2,4-dienoate + H+
      R05650 Phenanthrene-3,4-diol + Oxygen  2-Hydroxy-2H-benzo[h]chromene-2-carboxylate
      R05843 Phenanthrene + NADH + H+ + Oxygen  (+)-cis-3,4-Dihydrophenanthrene-3,4-diol + NAD+
      R06833 3,4,6-Trichlorocatechol + Oxygen  2,3,5-Trichloro-cis,cis-muconate
      R06839 3-Chlorocatechol + Oxygen  2-Chloro-cis,cis-muconate
      R07038 Arachidonate + Oxygen  12(R)-HPETE
      R07047 Arachidonate + Oxygen  11(R)-HPETE
      R07049 Arachidonate + Oxygen  9(S)-HPETE
      R07053 Arachidonate + Oxygen  8(S)-HPETE
      R07684 1,2-Dihydroxynaphthalene-6-sulfonate + Oxygen  (Z)-4-(2-Hydroxy-5-sulfonatophenyl)-2-oxo-3-butenoate
      R07691 3-Hydroxy-2-naphthoate + Oxygen  3-[6-(Carboxymethylene)cyclohexa-2,4-dien-1-ylidene]-2-oxopropanate
      R07701 1,2-Anthracenediol + Oxygen  4-(3-Hydroxy-2-naphthyl)-2-oxobut-3-enoic acid
      R07702 1,2-Anthracenediol + Oxygen  3-(2-Carboxyvinyl)naphthalene-2-carboxylic acid
      R08836 3,4-Dihydroxy-L-phenylalanine + Oxygen  4,5-seco-Dopa
      R09163 4,5-Dihydroxypyrene + Oxygen  Phenanthrene-4,5-dicarboxylate
      R09184 9,10-Dihydroxybenzo[a]pyrene + Oxygen  cis-4-(8-Hydroxypyren-7-yl)-2-oxobut-3-enoate
      R09206 4,5-Dihydroxybenzo[a]pyrene + Oxygen  4,5-Chrysenedicarboxylate
      R09214 4,6-Dichloro-3-methylcatechol + Oxygen  3,5-Dichloro-2-methylmuconate
      R09237 2,4,5-Trihydroxytoluene + Oxygen  cis,cis-2,4-Dihydroxy-5-methyl-6-oxo-2,4-hexadienoate
      R09272 3-O-Methylgallate + Oxygen  4-Carboxy-2-hydroxy-6-methoxy-6-oxohexa-2,4-dienoate
  1.13.12 With incorporation of one atom of oxygen (internal monooxygenases or internal mixed-function oxidases)
    1.13.12.1
      R00559 L-Arginine + Oxygen  4-Guanidinobutanamide + CO2 + H2O
    1.13.12.2
      R00449 L-Lysine + Oxygen  5-Aminopentanamide + CO2 + H2O
    1.13.12.3
      R00679 L-Tryptophan + Oxygen  (Indol-3-yl)acetamide + CO2 + H2O
    1.13.12.4
      R00319 (S)-Lactate + Oxygen  Acetate + CO2 + H2O
    1.13.12.5
      R03137 Renilla luciferin + Oxygen  Oxidized Renilla luciferin + CO2
    1.13.12.6
      R04063 Cypridina luciferin + Oxygen  Oxidized Cypridina luciferin + hn + CO2
    1.13.12.7
      R04036 Photinus luciferin + Oxygen + ATP  Oxidized Photinus luciferin + hn + AMP + Diphosphate + CO2
    1.13.12.8
      R04078 Watasenia luciferin + Oxygen  Oxidized Watasenia luciferin + hn + CO2
    1.13.12.9
      R00690 L-Phenylalanine + Oxygen  2-Phenylacetamide + CO2 + H2O
    1.13.12.13
      R07128 Oplophorus luciferin + Oxygen  Oxidized Oplophorus luciferin + hn + CO2
    1.13.12.15
      R08920 2 3,4-Dihydroxy-L-phenylalanine + Oxygen  2 3-(3,4-Dihydroxyphenyl)pyruvate + 2 Ammonia
    1.13.12.16
      R00025 Ethylnitronate + Oxygen + Reduced FMN  Acetaldehyde + Nitrite + FMN + H2O
    1.13.12.17
      R09567 3,4-Bis(7-chloroindol-3-yl)pyrrole-2,5-dicarboxylate + 4 Oxygen + 4 NADH + 4 H+  Dichloroarcyriaflavin A + 2 CO2 + 6 H2O + 4 NAD+
    1.13.12.18
      R09571 Dinoflagellate luciferin + Oxygen  Oxidized dinoflagellate luciferin + H2O + hn
    1.13.12.19
      R09784 2-Oxoglutarate + Oxygen  Ethylene + 3 CO2 + H2O
    1.13.12.20
      R10224 Norsolorinic acid anthrone + Oxygen  Norsolorinic acid + H2O
    1.13.12.21
      R06700 Tetracenomycin F1 + Oxygen  Tetracenomycin D3 + H2O
    1.13.12.22
      R09327 Deoxynogalonate + Oxygen  Nogalonate + H2O
    1.13.12.23
      R06759 3-Dimethylallyl-4-hydroxymandelic acid + Oxygen  3-Dimethylallyl-4-hydroxybenzoate + CO2 + H2O
    1.13.12.-
      R02520 Homogentisate + Oxygen  Gentisate aldehyde + CO2 + H2O
      R06679 12-Deoxyaklanonic acid + Oxygen  Aklanonate + H2O
      R07959 1,7-Dimethylxanthine + NADH + H+ + Oxygen  1-Methylxanthine + NAD+ + Formaldehyde + H2O
      R07960 1,7-Dimethylxanthine + NADPH + H+ + Oxygen  1-Methylxanthine + NADP+ + Formaldehyde + H2O
      R07963 Theobromine + NADH + H+ + Oxygen  3-Methylxanthine + NAD+ + Formaldehyde + H2O
      R07964 Theobromine + NADPH + H+ + Oxygen  3-Methylxanthine + NADP+ + Formaldehyde + H2O
      R07971 Caffeine + NADH + H+ + Oxygen  Theophylline + NAD+ + Formaldehyde + H2O
      R07972 Caffeine + NADPH + H+ + Oxygen  Theophylline + NADP+ + Formaldehyde + H2O
      R09156 Chloroethane + Oxygen + Reduced acceptor  Acetaldehyde + Hydrochloric acid + Acceptor + H2O
      R11121 Chromopyrrolate + 2 Oxygen + 2 NADH + 3 H+  K-252c + 2 CO2 + 3 H2O + 2 NAD+
  1.13.99 Miscellaneous
    1.13.99.1
      R01184 myo-Inositol + Oxygen  D-Glucuronate + H2O
    1.13.99.3
      R00681 L-Tryptophan + Oxygen  (Indol-3-yl)glycolaldehyde + Ammonia + CO2
  1.13.- Acting on single donors with incorporation of molecular oxygen (oxygenases)
    1.13.-.-
      R06889 2,3-Bis(4-hydroxyphenyl)-1,2-propanediol  4-Hydroxyphenacyl alcohol + 4-Hydroxybenzoate
      R06911 1,2-Dihydroxy-8-methylnaphthalene + Oxygen  2-Hydroxy-8-methylchromene-2-carboxylate
      R06921 1,2-Dihydroxy-8-carboxynaphthalene + Oxygen  2-Carboxy-2-hydroxy-8-carboxychromene
      R06932 1,2-Dihydroxy-7-hydroxymethylnaphthalene + Oxygen  2-Hydroxy-7-hydroxymethylchromene-2-carboxylate
      R07801 2,3-Dihydroxy-2'-carboxybiphenyl + Oxygen  2-Hydroxy-6-oxo-6-(2-carboxyphenyl)-hexa-2,4-dienoate
1.14 Acting on paired donors, with incorporation or reduction of molecular oxygen
  1.14.11 With 2-oxoglutarate as one donor, and incorporation of one atom of oxygen into each donor
    1.14.11.1
      R02397 4-Trimethylammoniobutanoate + 2-Oxoglutarate + Oxygen  Carnitine + Succinate + CO2
    1.14.11.2
      R03219 Procollagen L-proline + 2-Oxoglutarate + Oxygen  Procollagen trans-4-hydroxy-L-proline + Succinate + CO2
      R01252 L-Proline + 2-Oxoglutarate + Oxygen  Hydroxyproline + Succinate + CO2
    1.14.11.3
      R01879 Deoxyuridine + 2-Oxoglutarate + Oxygen  Uridine + Succinate + CO2
    1.14.11.4
      R03376 Protein lysine + 2-Oxoglutarate + Oxygen  Procollagen 5-hydroxy-L-lysine + Succinate + CO2
    1.14.11.6
      R01412 Thymine + 2-Oxoglutarate + Oxygen  5-Hydroxymethyluracil + Succinate + CO2
      R08610 5-Hydroxymethyluracil + 2-Oxoglutarate + Oxygen  Uracil 5-carbaldehyde + Succinate + CO2 + H2O
      R08611 Uracil 5-carbaldehyde + 2-Oxoglutarate + Oxygen  Uracil 5-carboxylate + Succinate + CO2
    1.14.11.7
      R03218 Procollagen L-proline + 2-Oxoglutarate + Oxygen  Procollagen trans-3-hydroxy-L-proline + Succinate + CO2
    1.14.11.8
      R03451 N6,N6,N6-Trimethyl-L-lysine + 2-Oxoglutarate + Oxygen  (3S)-3-Hydroxy-N6,N6,N6-trimethyl-L-lysine + Succinate + CO2
    1.14.11.9
      R07329 (2S)-Flavanone + 2-Oxoglutarate + Oxygen  (2R,3R)-Dihydroflavonol + Succinate + CO2
      R02444 Naringenin + 2-Oxoglutarate + Oxygen  Dihydrokaempferol + Succinate + CO2
      R03640 Eriodictyol + 2-Oxoglutarate + Oxygen  Taxifolin + Succinate + CO2
      R05039 Pentahydroxyflavanone + 2-Oxoglutarate + Oxygen  Dihydromyricetin + Succinate + CO2
      R07993 Pinocembrin + 2-Oxoglutarate + Oxygen  Pinobanksin + Succinate + CO2
      R07996 Liquiritigenin + 2-Oxoglutarate + Oxygen  Garbanzol + Succinate + CO2
      R07997 Butin + 2-Oxoglutarate + Oxygen  Fustin + Succinate + CO2
    1.14.11.10
      R02486 Deoxyuridine + 2-Oxoglutarate + Oxygen  Deoxyribonolactone + Uracil + Succinate + CO2
    1.14.11.11
      R03812 L-Hyoscyamine + 2-Oxoglutarate + Oxygen  (6S)-Hydroxyhyoscyamine + Succinate + CO2
    1.14.11.12
      R07184 Gibberellin A44 + 2-Oxoglutarate + Oxygen  Gibberellin A19 + Succinate + CO2
      R03806 Gibberellin A44 diacid + 2-Oxoglutarate + Oxygen  Gibberellin A19 + Succinate + CO2 + H2O
      R03807 Gibberellin A19 + 2 2-Oxoglutarate + 2 Oxygen  Gibberellin A20 + 3 CO2 + 2 Succinate + H2O
      R05097 Gibberellin A53 + 2-Oxoglutarate + Oxygen  Gibberellin A44 diacid + Succinate + CO2
      R06322 Gibberellin A12 + 2-Oxoglutarate + Oxygen  Gibberellin A15 open lactone + Succinate + CO2
      R06323 Gibberellin A15 open lactone + 2-Oxoglutarate + Oxygen  Gibberellin A24 + Succinate + CO2 + H2O
      R06326 Gibberellin A24  Gibberellin A9 + CO2
    1.14.11.13
      R03008 Gibberellin A1 + 2-Oxoglutarate + Oxygen  Gibberellin A8 + Succinate + CO2
      R03809 Gibberellin A20 + 2-Oxoglutarate + Oxygen  Gibberellin A29 + Succinate + CO2
      R06337 Gibberellin A9 + 2-Oxoglutarate + Oxygen  Gibberellin A51 + Succinate + CO2
      R06338 Gibberellin A4 + 2-Oxoglutarate + Oxygen  Gibberellin A34 + Succinate + CO2
      R06342 Gibberellin A34  Gibberellin A34-catabolite
      R06343 Gibberellin A51  Gibberellin A51-catabolite
      R06344 Gibberellin A29  Gibberellin A29-catabolite
      R06345 Gibberellin A8  Gibberellin A8-catabolite
    1.14.11.15
      R03009 Gibberellin A20 + 2-Oxoglutarate + Oxygen  Gibberellin A1 + Succinate + CO2
      R06336 Gibberellin A9 + 2-Oxoglutarate + Oxygen  Gibberellin A4 + Succinate + CO2
    1.14.11.16
      R04073 Peptide L-aspartate + 2-Oxoglutarate + Oxygen  Peptide 3-hydroxy-L-aspartate + Succinate + CO2
    1.14.11.17
      R05320 Taurine + 2-Oxoglutarate + Oxygen  Sulfite + Aminoacetaldehyde + Succinate + CO2
    1.14.11.18
      R05722 Phytanoyl-CoA + 2-Oxoglutarate + Oxygen  2-Hydroxyphytanoyl-CoA + Succinate + CO2
    1.14.11.20
      R05857 Desacetoxyvindoline + 2-Oxoglutarate + Oxygen  Deacetylvindoline + Succinate + CO2
    1.14.11.21
      R05466 Deoxyguanidinoproclavaminic acid + 2-Oxoglutarate + Oxygen  Guanidinoproclavaminic acid + Succinate + CO2
      R05468 Proclavaminic acid + Oxygen + 2-Oxoglutarate  Dihydroclavaminic acid + CO2 + Succinate + H2O
      R05469 Dihydroclavaminic acid + Oxygen + 2-Oxoglutarate  Clavaminic acid + Succinate + CO2 + H2O
    1.14.11.24
      R07185 2'-Deoxymugineic acid + 2-Oxoglutarate + Oxygen  Mugineic acid + Succinate + CO2
      R12826 3-Epihydroxy-2'-deoxymugineic acid + 2-Oxoglutarate + Oxygen  3-Epihydroxymugineic acid + Succinate + CO2
    1.14.11.25
      R07186 Mugineic acid + 2-Oxoglutarate + Oxygen  3-Epihydroxymugineic acid + Succinate + CO2
      R07187 2'-Deoxymugineic acid + 2-Oxoglutarate + Oxygen  3-Epihydroxy-2'-deoxymugineic acid + Succinate + CO2
    1.14.11.26
      R05229 Deacetylcephalosporin C + Succinate + CO2  Deacetoxycephalosporin C + 2-Oxoglutarate + Oxygen
    1.14.11.27
      R09510 Protein N6,N6-dimethyl-L-lysine + 2-Oxoglutarate + Oxygen  Protein N6-methyl-L-lysine + Succinate + Formaldehyde + CO2
      R09511 Protein N6-methyl-L-lysine + 2-Oxoglutarate + Oxygen  Protein lysine + Succinate + Formaldehyde + CO2
      R10056 Protein N6,N6-dimethyl-L-lysine + 2 2-Oxoglutarate + 2 Oxygen  Protein lysine + 2 Succinate + 2 Formaldehyde + 2 CO2
    1.14.11.28
      R09572 L-Proline + 2-Oxoglutarate + Oxygen  cis-3-Hydroxy-L-proline + Succinate + CO2
    1.14.11.31
      R05126 Thebaine + 2-Oxoglutarate + Oxygen  Neopinone + Formaldehyde + Succinate + CO2
      R03698 Oripavine + 2-Oxoglutarate + Oxygen  Morphinone + Formaldehyde + Succinate + CO2
    1.14.11.32
      R09402 Codeine + 2-Oxoglutarate + Oxygen  Morphine + Formaldehyde + Succinate + CO2
      R05127 Thebaine + 2-Oxoglutarate + Oxygen  Oripavine + Formaldehyde + Succinate + CO2
    1.14.11.35
      R10157 1-Deoxypentalenate + 2-Oxoglutarate + Oxygen  1-Deoxy-11beta-hydroxypentalenate + Succinate + CO2
    1.14.11.36
      R10143 Pentalenolactone D + 2-Oxoglutarate + Oxygen  Pentalenolactone E + Succinate + CO2 + H2O
      R10144 Pentalenolactone E + 2-Oxoglutarate + Oxygen  Pentalenolactone F + Succinate + CO2
      R10145 Pentalenolactone D + 2 2-Oxoglutarate + 2 Oxygen  Pentalenolactone F + 2 Succinate + 2 CO2 + H2O
    1.14.11.37
      R10312 Kanamycin B + 2-Oxoglutarate + Oxygen  2'-Dehydrokanamycin A + Succinate + Ammonia + CO2
    1.14.11.38
      R10445 Fumitremorgin B + 2-Oxoglutarate + 2 Oxygen + Reduced acceptor  Verruculogen + Succinate + CO2 + H2O + Acceptor
    1.14.11.39
      R10446 L-Asparagine + 2-Oxoglutarate + Oxygen  (2S,3S)-3-Hydroxyasparagine + Succinate + CO2
    1.14.11.40
      R10413 L-Enduracididine + 2-Oxoglutarate + Oxygen  (3S)-3-Hydroxy-L-enduracididine + Succinate + CO2
    1.14.11.41
      R09363 L-Arginine + 2-Oxoglutarate + Oxygen  beta-Hydroxyarginine + Succinate + CO2
    1.14.11.42
      R10522 7-[(3S)-(3-Amino-3-carboxypropyl)]wyosine in tRNA(Phe) + 2-Oxoglutarate + Oxygen  7-(2-Hydroxy-3-amino-3-carboxypropyl)wyosine in tRNA(Phe) + Succinate + CO2
    1.14.11.43
      R10487 (S)-(2,4-Dichlorophenoxy)propanoate + 2-Oxoglutarate + Oxygen  2,4-Dichlorophenol + Pyruvate + Succinate + CO2
      R10527 (S)-2-(4-Chloro-2-methylphenoxy)propanoate + 2-Oxoglutarate + Oxygen  4-Chloro-2-methylphenol + Pyruvate + Succinate + CO2
    1.14.11.44
      R10539 Mecoprop-P + 2-Oxoglutarate + Oxygen  4-Chloro-2-methylphenol + Pyruvate + Succinate + CO2
      R10542 (R)-(2,4-Dichlorophenoxy)propanoate + 2-Oxoglutarate + Oxygen  2,4-Dichlorophenol + Pyruvate + Succinate + CO2
    1.14.11.45
      R10723 L-Isoleucine + 2-Oxoglutarate + Oxygen  (4S)-4-Hydroxy-L-isoleucine + Succinate + CO2
    1.14.11.46
      R10724 2-Aminoethylphosphonate + 2-Oxoglutarate + Oxygen  (2-Amino-1-hydroxyethyl)phosphonate + Succinate + CO2
    1.14.11.48
      R10920 Xanthine + 2-Oxoglutarate + Oxygen  Urate + Succinate + CO2
    1.14.11.49
      R11053 UMP + 2-Oxoglutarate + Oxygen  5'-Dehydrouridine + Succinate + CO2 + Orthophosphate
    1.14.11.51
      R11345 DNA 6-methylaminopurine + 2-Oxoglutarate + Oxygen  DNA adenine + Formaldehyde + Succinate + CO2
    1.14.11.52
      R11340 Validamycin A + 2-Oxoglutarate + Oxygen  Validamycin B + Succinate + CO2
    1.14.11.55
      R08050 Ectoine + 2-Oxoglutarate + Oxygen  5-Hydroxyectoine + Succinate + CO2
    1.14.11.56
      R11594 L-Proline + 2-Oxoglutarate + Oxygen  cis-4-Hydroxy-L-proline + Succinate + CO2
    1.14.11.57
      R01252 L-Proline + 2-Oxoglutarate + Oxygen  Hydroxyproline + Succinate + CO2
    1.14.11.58
      R11948 Ornithine lipid + 2-Oxoglutarate + Oxygen  2-Hydroxyornithine lipid + Succinate + CO2
    1.14.11.59
      R08972 DIBOA-glucoside + 2-Oxoglutarate + Oxygen  TRIBOA-glucoside + Succinate + CO2
    1.14.11.60
      R12222 Scopoletin + 2-Oxoglutarate + Oxygen  Fraxetin + Succinate + CO2
    1.14.11.61
      R11549 Feruloyl-CoA + 2-Oxoglutarate + Oxygen  6-Hydroxyferuloyl-CoA + Succinate + CO2
    1.14.11.62
      R12306 p-Coumaroyl-CoA + 2-Oxoglutarate + Oxygen  2,4-Dihydroxycinnamoyl-CoA + Succinate + CO2
    1.14.11.63
      R12315 Protein lysine + 2-Oxoglutarate + Oxygen  [Protein]-(3S)-3-hydroxy-L-lysine + Succinate + CO2
    1.14.11.64
      R12216 Glutarate + 2-Oxoglutarate + Oxygen  (S)-2-Hydroxyglutarate + Succinate + CO2
    1.14.11.65
      R09510 Protein N6,N6-dimethyl-L-lysine + 2-Oxoglutarate + Oxygen  Protein N6-methyl-L-lysine + Succinate + Formaldehyde + CO2
      R09511 Protein N6-methyl-L-lysine + 2-Oxoglutarate + Oxygen  Protein lysine + Succinate + Formaldehyde + CO2
      R10056 Protein N6,N6-dimethyl-L-lysine + 2 2-Oxoglutarate + 2 Oxygen  Protein lysine + 2 Succinate + 2 Formaldehyde + 2 CO2
    1.14.11.66
      R09510 Protein N6,N6-dimethyl-L-lysine + 2-Oxoglutarate + Oxygen  Protein N6-methyl-L-lysine + Succinate + Formaldehyde + CO2
      R12459 Protein N6,N6,N6-trimethyl-L-lysine + 2 2-Oxoglutarate + 2 Oxygen  Protein N6-methyl-L-lysine + 2 Succinate + 2 Formaldehyde + 2 CO2
      R12460 Protein N6,N6,N6-trimethyl-L-lysine + 2-Oxoglutarate + Oxygen  Protein N6,N6-dimethyl-L-lysine + Succinate + Formaldehyde + CO2
    1.14.11.67
      R09510 Protein N6,N6-dimethyl-L-lysine + 2-Oxoglutarate + Oxygen  Protein N6-methyl-L-lysine + Succinate + Formaldehyde + CO2
      R09511 Protein N6-methyl-L-lysine + 2-Oxoglutarate + Oxygen  Protein lysine + Succinate + Formaldehyde + CO2
      R12460 Protein N6,N6,N6-trimethyl-L-lysine + 2-Oxoglutarate + Oxygen  Protein N6,N6-dimethyl-L-lysine + Succinate + Formaldehyde + CO2
      R12461 Protein N6,N6,N6-trimethyl-L-lysine + 3 2-Oxoglutarate + 3 Oxygen  Protein lysine + 3 Succinate + 3 Formaldehyde + 3 CO2
    1.14.11.68
      R09510 Protein N6,N6-dimethyl-L-lysine + 2-Oxoglutarate + Oxygen  Protein N6-methyl-L-lysine + Succinate + Formaldehyde + CO2
      R12459 Protein N6,N6,N6-trimethyl-L-lysine + 2 2-Oxoglutarate + 2 Oxygen  Protein N6-methyl-L-lysine + 2 Succinate + 2 Formaldehyde + 2 CO2
      R12460 Protein N6,N6,N6-trimethyl-L-lysine + 2-Oxoglutarate + Oxygen  Protein N6,N6-dimethyl-L-lysine + Succinate + Formaldehyde + CO2
    1.14.11.69
      R09510 Protein N6,N6-dimethyl-L-lysine + 2-Oxoglutarate + Oxygen  Protein N6-methyl-L-lysine + Succinate + Formaldehyde + CO2
      R12459 Protein N6,N6,N6-trimethyl-L-lysine + 2 2-Oxoglutarate + 2 Oxygen  Protein N6-methyl-L-lysine + 2 Succinate + 2 Formaldehyde + 2 CO2
      R12460 Protein N6,N6,N6-trimethyl-L-lysine + 2-Oxoglutarate + Oxygen  Protein N6,N6-dimethyl-L-lysine + Succinate + Formaldehyde + CO2
    1.14.11.70
      R12509 7-Deoxycylindrospermopsin + 2-Oxoglutarate + Oxygen  Cylindrospermopsin + Succinate + CO2
      R12510 7-Deoxycylindrospermopsin + 2-Oxoglutarate + Oxygen  7-epi-Cylindrospermopsin + Succinate + CO2
    1.14.11.71
      R12452 Methylphosphonate + 2-Oxoglutarate + Oxygen  Hydroxymethylphosphonate + Succinate + CO2
    1.14.11.72
      R12615 [2-(Trimethylamino)ethyl]phosphonate + 2-Oxoglutarate + Oxygen  [(1R)-1-Hydroxy-2-(trimethylamino)ethyl]phosphonate + Succinate + CO2
    1.14.11.73
      R12645 Protein-L-arginine + 2-Oxoglutarate + Oxygen  [Protein]-(3R)-3-hydroxy-L-arginine + Succinate + CO2
    1.14.11.74
      R12650 L-Isoleucine + 2-Oxoglutarate + Oxygen  3(1)-Hydroxy-L-isoleucine + Succinate + CO2
    1.14.11.75
      R12651 3(1)-Hydroxy-L-isoleucine + 2-Oxoglutarate + Oxygen  (4S)-31,4-Dihydroxy-L-isoleucine + Succinate + CO2
    1.14.11.76
      R12663 L-Glutamate + 2-Oxoglutarate + Oxygen  (3R)-3-Hydroxy-L-glutamate + Succinate + CO2
    1.14.11.77
      R12778 Alkyl sulfate + 2-Oxoglutarate + Oxygen  Aldehyde + Succinate + CO2 + Sulfate
    1.14.11.78
      R13012 (3R)-3-[(Carboxylmethyl)amino]fatty acid + 2-Oxoglutarate + Oxygen  (3R)-3-{[Carboxy(hydroxy)methyl]amino}fatty acid + Succinate + CO2
      R13013 (3R)-3-{[Carboxy(hydroxy)methyl]amino}fatty acid + 2-Oxoglutarate + Oxygen  (3R)-3-Isocyanyl-fatty acid + Succinate + 2 CO2 + 2 H2O
      R13014 (3R)-3-[(Carboxylmethyl)amino]fatty acid + 2 2-Oxoglutarate + 2 Oxygen  (3R)-3-Isocyanyl-fatty acid + 2 Succinate + 3 CO2 + 2 H2O
    1.14.11.79
      R13015 Protein histidine + 2-Oxoglutarate + Oxygen  [Protein]-(3S)-3-hydroxy-L-histidine + Succinate + CO2
    1.14.11.80
      R11030 5-Methylcytosine in DNA + 2-Oxoglutarate + Oxygen  5-Hydroxymethylcytosine in DNA + Succinate + CO2
      R13108 5-Hydroxymethylcytosine in DNA + 2-Oxoglutarate + Oxygen  5-Formylcytosine in DNA + Succinate + CO2 + H2O
      R13109 5-Formylcytosine in DNA + 2-Oxoglutarate + Oxygen  5-Carboxycytosine in DNA + Succinate + CO2
    1.14.11.81
      R13110 Cyclopeptine + 2-Oxoglutarate + Oxygen  Dehydrocyclopeptine + Succinate + CO2 + H2O
      R13111 Dehydrocyclopeptine + 2-Oxoglutarate + Oxygen  (-)-Cyclopenine + Succinate + CO2
    1.14.11.82
      R13122 5-Dehydro-6-demethoxyfumagillol + 2-Oxoglutarate + Oxygen  5-Dehydro-6-demethoxy-6-hydroxyfumagillol + Succinate + CO2
    1.14.11.-
      R05419 2,4-Dichlorophenoxyacetate + 2-Oxoglutarate + Oxygen  2,4-Dichlorophenol + Glyoxylate + Succinate + CO2
      R05493 4-Chlorophenoxyacetate + 2-Oxoglutarate + Oxygen  4-Chlorophenol + Glyoxylate + Succinate + CO2
      R06346 Gibberellin A20  Gibberellin A5
      R06347 Gibberellin A5  Gibberellin A3
      R06349 Gibberellin A9  2,3-Dehydro-gibberellin A9
      R06350 2,3-Dehydro-gibberellin A9  Gibberellin A7
      R12210 KDO2-lipid A + 2-Oxoglutarate + Oxygen  (S)-2-Hydroxymyristate-modified lipid A + Succinate + CO2
      R12411 gamma-L-Glutamyl-L-propargylglycine + 2-Oxoglutarate + Oxygen  L-gamma-Glutamyl-(3R)-L-beta-ethynylserine + Succinate + CO2
      R12501 Indole-3-acetate + 2-Oxoglutarate + Oxygen  2-Oxoindole-3-acetate + Succinate + CO2
      R12848 22,26-Dihydroxycholesterol + 2-Oxoglutarate + Oxygen  16alpha,22,26-Trihydroxycholesterol + Succinate + CO2
      R13562 (11R)-Methyl carlactonoate + 2-Oxoglutarate + Oxygen  (11R)-Hydroxymethyl carlactonoate + Succinate + CO2
  1.14.12 With NADH or NADPH as one donor, and incorporation of two atoms of oxygen into the other donor
    1.14.12.1
      R00823 Anthranilate + Oxygen + NADH + H+  Catechol + Ammonia + CO2 + NAD+
      R00825 Anthranilate + Oxygen + NADPH + H+  Catechol + Ammonia + CO2 + NADP+
    1.14.12.3
      R03543 Benzene + Oxygen + NADH + H+  cis-1,2-Dihydrobenzene-1,2-diol + NAD+
    1.14.12.7
      R03630 Phthalate + Oxygen + NADH + H+  cis-4,5-Dihydroxycyclohexa-1(6),2-diene-1,2-dicarboxylate + NAD+
    1.14.12.8
      R01636 4-Sulfobenzoate + Oxygen + NADH + H+  3,4-Dihydroxybenzoate + Sulfite + NAD+
    1.14.12.9
      R03306 4-Chlorophenylacetate + Oxygen + NADH + H+  3,4-Dihydroxyphenylacetate + Hydrochloric acid + NAD+
    1.14.12.10
      R07188 Benzoate + NADH + H+ + Oxygen  1,6-Dihydroxycyclohexa-2,4-diene-1-carboxylate + NAD+
      R05621 Benzoate + NADH + H+ + Oxygen  (1R,6S)-1,6-Dihydroxycyclohexa-2,4-diene-1-carboxylate + NAD+
      R05622 Benzoate + NADPH + H+ + Oxygen  (1R,6S)-1,6-Dihydroxycyclohexa-2,4-diene-1-carboxylate + NADP+
      R08100 2-Fluorobenzoate + NADH + H+ + Oxygen  2-Fluorocyclohexadiene-cis,cis-1,2-diol-1-carboxylate + NAD+
      R08101 2-Fluorobenzoate + NADH + H+ + Oxygen  6-Fluorocyclohexadiene-cis,cis-1,2-diol-1-carboxylate + NAD+
      R08108 3-Fluorobenzoate + NADH + Oxygen + H+  3-Fluorocyclohexadiene-cis,cis-1,2-diol-1-carboxylate + NAD+
      R08109 3-Fluorobenzoate + NADH + H+ + Oxygen  5-Fluorocyclohexadiene-cis,cis-1,2-diol-1-carboxylate + NAD+
      R08110 4-Fluorobenzoate + NADH + H+ + Oxygen  4-Fluorocyclohexadiene-cis,cis-1,2-diol-1-carboxylate + NAD+
    1.14.12.11
      R03559 Toluene + Oxygen + NADH + H+  Toluene-cis-dihydrodiol + NAD+
      R09151 Trichloroethene + Oxygen + H2O + NADH + H+  Glyoxylate + 3 Hydrochloric acid + NAD+
      R09152 Trichloroethene + Oxygen + 2 H2O + NADH + H+  2 Formate + 3 Hydrochloric acid + NAD+
    1.14.12.12
      R02968 Naphthalene + Oxygen + NADH + H+  cis-1,2-Dihydronaphthalene-1,2-diol + NAD+
      R05422 Fluorene + Oxygen + NADH + H+  Fluoren-9-ol + NAD+ + H2O
      R05423 Fluorene + Oxygen + NADH + H+  (+)-(3S,4R)-cis-3,4-Dihydroxy-3,4-dihydrofluorene + NAD+
      R05424 Ethylbenzene  Styrene + 2 H+
      R05425 Ethylbenzene + Oxygen + NADH + H+  (S)-1-Phenylethanol + NAD+ + H2O
      R05426 (S)-1-Phenylethanol + Oxygen + NADH + H+  Acetophenone + NAD+ + 2 H2O
      R05427 2 Acetophenone + Oxygen  2 2-Hydroxyacetophenone
      R06909 1-Methylnaphthalene + Oxygen + NADH + H+  cis-1,2-Dihydroxy-1,2-dihydro-8-methylnaphthalene + NAD+
      R06930 (2-Naphthyl)methanol + Oxygen + NADH + H+  cis-1,2-Dihydroxy-1,2-dihydro-7-hydroxymethylnaphthalene + NAD+
      R06937 2-Methylnaphthalene + Oxygen + NADH + H+  cis-1,2-Dihydroxy-1,2-dihydro-7-methylnaphthalene + NAD+
      R07704 Anthracene + Oxygen + NADH + H+  Anthracene-cis-1,2-dihydrodiol + NAD+
      R09159 Benzo[a]pyrene + Oxygen + NADH + H+  Benzo[a]pyrene-cis-9,10-dihydrodiol + NAD+
    1.14.12.13
      R01033 2-Chlorobenzoate + Oxygen + NADH  Cl- + Catechol + NAD+ + CO2
    1.14.12.14
      R05156 2-Aminobenzenesulfonate + Oxygen + NADH + H+  3-Sulfocatechol + Ammonia + NAD+
      R05294 Toluene-4-sulfonate + Oxygen + NADH + H+  4-Methylcatechol + Sulfite + NAD+
    1.14.12.15
      R05148 Terephthalate + Oxygen + NADH + H+  (3S,4R)-3,4-Dihydroxycyclohexa-1,5-diene-1,4-dicarboxylate + NAD+
    1.14.12.16
      R05157 Quinolin-2-ol + Oxygen + NADH + H+  2,5,6-Trihydroxy-5,6-dihydroquinoline + NAD+
    1.14.12.17
      R05724 2 Nitric oxide + 2 Oxygen + NADH + H+  2 Nitrate + NAD+
      R05725 2 Nitric oxide + 2 Oxygen + NADPH + H+  2 Nitrate + NADP+
    1.14.12.18
      R05263 Biphenyl + Oxygen + NADH + H+  cis-2,3-Dihydro-2,3-dihydroxybiphenyl + NAD+
      R05261 4-Chlorobiphenyl + Oxygen + NADH + H+  cis-2,3-Dihydro-2,3-dihydroxy-4'-chlorobiphenyl + NAD+
      R05262 4-Chlorobiphenyl + Oxygen + NADPH + H+  cis-2,3-Dihydro-2,3-dihydroxy-4'-chlorobiphenyl + NADP+
      R05264 Biphenyl + Oxygen + NADPH + H+  cis-2,3-Dihydro-2,3-dihydroxybiphenyl + NADP+
    1.14.12.19
      R06782 Phenylpropanoate + Oxygen + NADH + H+  cis-3-(Carboxy-ethyl)-3,5-cyclo-hexadiene-1,2-diol + NAD+
      R06783 trans-Cinnamate + Oxygen + NADH + H+  cis-3-(3-Carboxyethenyl)-3,5-cyclohexadiene-1,2-diol + NAD+
    1.14.12.22
      R05414 Carbazole + Oxygen + NADH + H+  2'-Aminobiphenyl-2,3-diol + NAD+
      R09512 Carbazole + NADPH + H+ + Oxygen  2'-Aminobiphenyl-2,3-diol + NADP+
    1.14.12.23
      R07706 Nitrobenzene + Oxygen + NADH + H+  Catechol + Nitrite + NAD+
    1.14.12.24
      R09233 2,4-Dinitrotoluene + NADH + Oxygen + H+  4-Methyl-5-nitrocatechol + NAD+ + Nitrite
    1.14.12.25
      R05247 p-Cumate + Oxygen + NADH + H+  cis-2,3-Dihydroxy-2,3-dihydro-p-cumate + NAD+
    1.14.12.26
      R06856 Chlorobenzene + Oxygen + NADH + H+  3-Chloro-cis-1,2-dihydroxycyclohexa-3,5-diene + NAD+
      R05429 1,4-Dichlorobenzene + Oxygen + NADH + H+  3,6-Dichloro-cis-1,2-dihydroxycyclohexa-3,5-diene + NAD+
      R06831 1,2,4-Trichlorobenzene + NADH + H+ + Oxygen  3,4,6-Trichloro-cis-1,2-dihydroxycyclohexa-3,5-diene + NAD+
    1.14.12.-
      R05279 4-Aminobenzenesulfonate + Oxygen + 2 H+  4-Sulfocatechol + Ammonia
      R05280 3,4-Dihydroxybenzoate + Ammonia  4-Aminobenzoate + Oxygen + 2 H+
      R05290 Toluate + Oxygen + NADH + H+  cis-1,2-Dihydroxy-4-methylcyclohexa-3,5-diene-1-carboxylate + NAD+
      R05291 Toluate + Oxygen + NADPH + H+  cis-1,2-Dihydroxy-4-methylcyclohexa-3,5-diene-1-carboxylate + NADP+
      R05417 Styrene + Oxygen + NADH + H+  Styrene-cis-2,3-dihydrodiol + NAD+
      R05422 Fluorene + Oxygen + NADH + H+  Fluoren-9-ol + NAD+ + H2O
      R05428 o-Toluate + Oxygen + NADH + H+  1,2-Dihydroxy-6-methylcyclohexa-3,5-dienecarboxylate + NAD+
      R05430 2 Indanone + Oxygen + 2 NADH + 2 H+  2 Dihydrocoumarin + 2 NAD+
      R05431 2 Indanone + Oxygen + 2 NADH + 2 H+  2 3-Hydroxy-1-indanone + 2 NAD+
      R05432 2 Indanone + Oxygen + 2 NADPH + 2 H+  2 Dihydrocoumarin + 2 NADP+
      R05433 2 Indanone + Oxygen + 2 NADPH + 2 H+  2 3-Hydroxy-1-indanone + 2 NADP+
      R05434 Dibenzofuran + Oxygen + NADH + H+  2,2',3-Trihydroxybiphenyl + NAD+
      R05435 Fluoren-9-one + Oxygen + 2 NADH  3,4-Dihydroxy-3,4-dihydro-9-fluorenone + 2 NAD+
      R05436 Fluoren-9-one + Oxygen + 2 NADPH  3,4-Dihydroxy-3,4-dihydro-9-fluorenone + 2 NADP+
      R05437 2 2-Indanone + Oxygen + 2 NADH + 2 H+  2 3-Isochromanone + 2 NAD+
      R05438 2 2-Indanone + Oxygen + 2 NADPH + 2 H+  2 3-Isochromanone + 2 NADP+
      R05439 Dibenzo-p-dioxin + Oxygen + NADH + H+  2,2',3-Trihydroxydiphenylether + NAD+
      R05440 Ethylbenzene + Oxygen + NADH + H+  cis-1,2-Dihydro-3-ethylcatechol + NAD+
      R05475 1,1-Dichloro-2,2-bis(4-chlorophenyl)ethylene + NADH + H+ + Oxygen  cis-3-[2,2-Dichloro-1-(4-chlorophenyl)vinyl]-6-chlorocyclohexa-3,5-diene-1,2-diol + NAD+
      R05665 m-Methylbenzoate + NADH + Oxygen + H+  1,6-Dihydroxy-5-methylcyclohexa-2,4-dienecarboxylate + NAD+
      R06919 1-Naphthoic acid + Oxygen + NADH + H+  cis-1,2-Dihydroxy-1,2-dihydro-8-carboxynaphthalene + NAD+
      R07799 Fluoren-9-one + Oxygen + H+ + NADH  1-Hydro-1,1a-dihydroxy-9-fluorenone + NAD+
      R08103 Fluorobenzene + NADH + Oxygen + H+  4-Fluorocyclohexadiene-cis,cis-1,2-diol + NAD+
      R08104 Fluorobenzene + NADH + H+ + Oxygen  1-Fluorocyclohexadiene-cis,cis-1,2-diol + NAD+
      R09130 1,2,3,4-Tetrachlorobenzene + Oxygen + NADH + H+  cis-Chlorobenzene dihydrodiol + NAD+
      R09131 1,2,3,4-Tetrachlorobenzene + Oxygen + NADPH + H+  cis-Chlorobenzene dihydrodiol + NADP+
      R09160 Benzo[a]pyrene + Oxygen + NADH + H+  Benzo[a]pyrene-cis-7,8-dihydrodiol + NAD+
      R09165 Phenanthrene-4-carboxylate + Oxygen + NADH + H+  cis-3,4-Phenanthrenedihydrodiol-4-carboxylate + NAD+
      R09201 2,4-Dichlorotoluene + NADH + Oxygen + H+  4,6-Dichloro-3-methyl-cis-1,2-dihydroxycyclohexa-3,5-diene + NAD+
      R09204 Benzo[a]pyrene + Oxygen + NADH + H+  Benzo[a]pyrene-cis-4,5-dihydrodiol + NAD+
      R09209 Benzo[a]pyrene + NADH + H+ + Oxygen  Benzo[a]pyrene-cis-11,12-dihydrodiol + NAD+
      R09227 Phthalate + Oxygen + NADH + H+  Phthalate 3,4-cis-dihydrodiol + NAD+
  1.14.13 With NADH or NADPH as one donor, and incorporation of one atom of oxygen into the other donor
    1.14.13.1
      R00818 Salicylate + Oxygen + NADH + H+  Catechol + CO2 + NAD+ + H2O
      R05632 1-Hydroxy-2-naphthoate + NADH + H+ + Oxygen  Naphthalene-1,2-diol + CO2 + NAD+ + H2O
      R06915 3-Methylsalicylate + Oxygen + NADH + H+  2,3-Dihydroxytoluene + NAD+ + CO2 + H2O
      R06936 4-Hydroxymethylsalicylate + Oxygen + NADH + H+  4-Hydroxymethylcatechol + NAD+ + H2O + CO2
      R06939 4-Methylsalicylate + Oxygen + NADH + H+  4-Methylcatechol + NAD+ + H2O + CO2
    1.14.13.2
      R01298 4-Hydroxybenzoate + Oxygen + NADPH + H+  3,4-Dihydroxybenzoate + NADP+ + H2O
    1.14.13.4
      R03369 3-(2-Hydroxyphenyl)propanoate + Oxygen + NADH + H+  3-(2,3-Dihydroxyphenyl)propanoate + NAD+ + H2O
    1.14.13.5
      R04066 Imidazole-4-acetate + Oxygen + NADH + H+  4-Imidazolone-5-acetate + NAD+ + H2O
    1.14.13.6
      R02830 Orcinol + Oxygen + NADH + H+  2,3,5-Trihydroxytoluene + NAD+ + H2O
    1.14.13.7
      R00815 Phenol + Oxygen + NADPH + H+  Catechol + NADP+ + H2O
      R03566 3-Cresol + Oxygen + NADPH + H+  2,3-Dihydroxytoluene + NADP+ + H2O
      R03568 4-Cresol + Oxygen + NADPH + H+  4-Methylcatechol + NADP+ + H2O
    1.14.13.8
      R03344 N,N-Dimethylaniline + Oxygen + NADPH + H+  N,N-Dimethylaniline N-oxide + NADP+ + H2O
      R04523 1-Methyl-4-phenyl-1,2,3,6-tetrahydropyridine + NADPH + H+ + Oxygen  1-Methyl-4-phenyl-1,2,3,6-tetrahydropyridine N-oxide + NADP+ + H2O
      R08266 Tamoxifen + Oxygen + NADPH + H+  Tamoxifen N-oxide + NADP+ + H2O
    1.14.13.9
      R01960 L-Kynurenine + Oxygen + NADPH + H+  3-Hydroxy-L-kynurenine + NADP+ + H2O
    1.14.13.10
      R04130 2,6-Dihydroxypyridine + Oxygen + NADH + H+  2,3,6-Trihydroxypyridine + NAD+ + H2O
    1.14.13.14
      R02254 trans-Cinnamate + Oxygen + NADPH + H+  trans-2-Hydroxycinnamate + NADP+ + H2O
    1.14.13.16
      R02554 Cyclopentanone + Oxygen + NADPH + H+  5-Valerolactone + NADP+ + H2O
    1.14.13.18
      R02514 4-Hydroxyphenylacetate + Oxygen + NADH + H+  Homogentisate + NAD+ + H2O
      R02516 4-Hydroxyphenylacetate + Oxygen + NADPH + H+  Homogentisate + NADP+ + H2O
    1.14.13.19
      R03637 Taxifolin + Oxygen + NADH + H+  2,3-Dihydrogossypetin + NAD+ + H2O
      R03638 Taxifolin + Oxygen + NADPH + H+  2,3-Dihydrogossypetin + NADP+ + H2O
    1.14.13.20
      R03997 2,4-Dichlorophenol + Oxygen + NADPH + H+  3,5-Dichlorocatechol + NADP+ + H2O
      R05441 4-Chlorophenol + Oxygen + NADPH + H+  4-Chlorocatechol + NADP+ + H2O
    1.14.13.22

This hierarchy is Enzymatic Reactions.
KEGG BRITE hierarchy br08201
